smyd2a (ZFIN:ZDB-GENE-050320-126)
Organism: Danio rerio
Type: Gene Ontology causal activity model

Annotated activities:
- smyd2a acts causally upstream of or within skeletal muscle tissue development [mutant phenotype: PMID 22241783]
- smyd2a acts causally upstream of or within heart contraction [mutant phenotype: PMID 23047121]
- smyd2a acts causally upstream of or within caudal fin development [mutant phenotype: PMID 23873367]
- smyd2a acts causally upstream of or within heart development [mutant phenotype: PMID 23047121]
- smyd2a acts causally upstream of or within regulation of sarcomere organization [mutant phenotype: PMID 22241783]